D-alanine degradation

Organisms with evidence: not recorded in this copy
Source: MetaCyc

Steps:
1. D-alanine + 2-oxoglutarate <=> pyruvate + D-glutamate (EC 2.6.1.21; D-ALANINE-AMINOTRANSFERASE-RXN)
   enzyme: D-alanine aminotransferase, gene not recorded

Identifier: PWY-8448
Pathway class: D-Amino Acid Degradation
Expected taxonomic range: Bacteria
